Possible Homo sapiens genes, matched automatically to the figure's text: IGF1, GDF15, GFRAL, SMAD2, TGFBR3, SMAD3

Caption: TGFβ family members exhibit distinct effects on heart hypertrophy TGFβ binds to its own receptors RII and RI, activates TAK1, SMAD2/3, and p38, and moderately promotes cardiac hypertrophy. Several GDFs antagonize heart hypertrophy at the physiological range of concentration. GDF8 exhibits anti-hypertrophy effect in the heart by multiple mechanisms. It inhibits the pro-hypotrophic PI3K/Akt signaling pathway, but also suppresses AMP-activated protein kinase (AMPK)-mediated glycolysis, ATP production in the heart. GDF11 shows similar effect as GDF8, but its mechanism is not as well studied as GDF8. GDF15, by modulating SMAD2/3 and PI3K/Akt signaling, exhibits anti-hypertrophy function.
Paper: The TGFβ superfamily in cardiac dysfunction. Jian Wu, et al. Acta Biochim Biophys Sin (Shanghai). 2018 Apr;50(4):323-335. PMC6676786, F2
Pathway figure: TGFB family members exhibit distinct effects on heart hypertrophy TGFB binds to its own receptors RII and RI, activates TAK1, SMAD2/3, and p38, and moderately promotes cardiac hypertrophy
